# C1b-C1c:*-O1a:C4a+C8y-C1b+C8y; C4a-C1b:O4a+*-*+N1b:C1b-C1c; O4a-O1a:C4a+*-*+C1c:*-*
KEGG reaction class RC00914 (atom-type changes at the reaction centre, the different atoms and the matched atoms)

## Substrate-product pairs
* (-)-Sympatol / 4-Hydroxyphenylacetaldehyde

## Reactions
* (-)-Sympatol <=> 4-Hydroxyphenylacetaldehyde + Methylamine (R03359)
